Curated chemical-gene interactions, Comparative Toxicogenomics Database
Organism: Drosophila melanogaster

Interactions in context:
- MTF-1 results in decreased susceptibility to the compound (PMID 16508004)

Compound: Silver Nitrate (MeSH D012835)
